Pathway figure: ACE inhibitors, ARB and Statins act effectively as antioxidants to inhibit inflammatory and growth pathways
Paper: President's Address: Common Mechanisms of Multiple Diseases: Why Vegetables and Exercise Are Good for You. R. Wayne Alexander. Trans Am Clin Climatol Assoc. 2010;121:1-20. PMC2917156, Fig. 2

Caption: ACE inhibitors, ARB and Statins act effectively as antioxidants to inhibit inflammatory and growth pathways. Blockade of activation of the angiotensin II Type 1 receptor (AT1R) by angiotensin converting enzyme inhibitors (ACEI) or by AT1R blockers (ARB) inhibits AngII generated reactive oxygen species (ROS) resulting from the inhibition of NOX. These anti-oxidation effects decrease local and systemic inflammation. Statins also inhibit NOX but by a different pathway. The small GTPase RAC is a critical component of the NOX complex but must be recruited to the cell membrane to complete the activation of the oxidase. The translocation to the cell membrane of RAC requires its modification by geranyl-geranyl pyrophosphate (GG-PP) that enables formation of the active NOX holoenzyme. GG-PP formation is inhibited by statins. Both statins and AngII blockers are therapeutically effective individually and synergistically in multiple disease phenotypes that share ROS-mediated inflammation as a common causal mechanism.
